Novel IL-1Beta-ILC3-IL-2 circuit is essential for the maintenance of Tregs and immunologic homeostasis uniquely within the small intestine
Innate lymphoid cells support regulatory T cells in the intestine through interleukin-2. Lei Zhou, et al. Nature. 2019 Apr;568(7752):405-409. PMC6481643, F10

In this manuscript we define a novel pathway of immune regulation in the small intestine. This pathway is continuously required and involves MyD88- and Nod2-dependent microbial sensing by macrophages, production of IL-1β and induction of ILC3-derived IL-2 to support the maintenance of peripherally-induced intestinal Tregs. Consequently, this is essential to maintain immunologic homeostasis and oral tolerance, and becomes dysregulated in human IBD.

Automatic matches of the figure's words to Homo sapiens gene names (unchecked): IL1B, FOXP3, MYD88, NOD2
